Regulon: ModE regulon
Organism: Pseudomonas syringae pv. tomato str. DC3000
Source: RegPrecise 3
Regulator type: Transcription factor
Regulation mode: repressor (activator)
Size: 3 genes in 1 operons
Method: comparative genomics reconstruction; positions are relative to the first gene's start codon
Biological process: Molybdenum homeostasis
Effector: Molybdate
Regulator family: ModE
Regulator locus tag: PSPTO0492
Regulog: ModE - Pseudomonadaceae

Regulated operons:
Operon modA-modB-modC
  Site: CGCTATATATTTAAATATATAGCG at -128 (score 6.9)
  modA (PSPTO2973): Molybdate ABC transporter, substrate-binding protein
  modB (PSPTO2974): Molybdate ABC transporter, permease protein
  modC (PSPTO2975): Molybdate ABC transporter, ATP-binding protein
